A KEGG ortholog group

[Pathways]
  Sphingolipid signaling pathway (map04071)
  Autophagy - animal (map04140)
  Lysosome (map04142)
  Phagosome (map04145)
  Apoptosis (map04210)
  Estrogen signaling pathway (map04915)
  Tuberculosis (map05152)
  Diabetic cardiomyopathy (map05415)

[Diseases]
  Neuronal ceroid lipofuscinosis (H00149)
  Cathepsin D deficiency (H02279)

[Functional classification]
  KEGG Orthology (KO) > Brite Hierarchies > Protein families: metabolism > Peptidases and inhibitors
  KEGG Orthology (KO) > Brite Hierarchies > Protein families: signaling and cellular processes > Exosome
  Enzymes > 3. Hydrolases > 3.4  Acting on peptide bonds (peptidases) > 3.4.23  Aspartic endopeptidases > 3.4.23.5  this ortholog
  Peptidases and inhibitors > Aspartic peptidases > Family A1: pepsin family
  Exosome > Exosomal proteins > Exosomal proteins of other body fluids (saliva and urine)

The ortholog described above: cathepsin D
KEGG ortholog K01379
Symbol: CTSD
EC: 3.4.23.5

[Genes in model organisms]
  Homo sapiens (human): CTSD
  Mus musculus (house mouse): Ctsd
  Drosophila melanogaster (fruit fly): CG10104, Bace, cathD, CG17134, CG17283, CG31661, CG31926, CG31928, CG33128, CG5860, CG5863, CG6508
  Caenorhabditis elegans (nematode): asp-3, asp-4, asp-18
  Arabidopsis thaliana (thale cress): AT1G69100, AT4G22050
  Rattus norvegicus (rat): Ctsd
  Danio rerio (zebrafish): napsa, ctsd

[References]
  Takahashi T and Tang J. Cathepsin D from porcine and bovine spleen. Methods Enzymol 80 Pt C:565-81 (1981) PMID:7341918
  Sevlever D et al. Cathepsin D is the main lysosomal enzyme involved in the degradation of alpha-synuclein and generation of its carboxy-terminally truncated species. Biochemistry 47:9678-87 (2008) doi:10.1021/bi800699v
